# Lactose Degradation (SMP0000457, PW000153)

Organism: Homo sapiens
Category: Metabolite Pathway / Metabolic

## Summary
Lactose degradation (Lactose metabolism) shows the breakdown of alpha lactose into its constituent sugars, which are then utilized by the body as an energy source. Alpha-Lactose is the major sugar present in milk and the main source of energy supplied to the newborn mammalian in its mother’s milk. Lactose is also an important osmotic regulator of lactation. It is digested by the intestinal lactase, an enzyme expressed in newborns. Its activity declines following weaning. Lactase hydrolyzes alpha lactose into D-glucose and D-galactose, which are actively transported into the intestinal epithelial cells via the SGLT1 (GLUT1) cotransporter. GLUT1 actively transports glucose and galactose with 2 sodium ions. A sodium/potassium ATPase makes ATP by moving three sodium ions to the blood per two potassium ions that cross into the epithelial cell, giving the GLUT1 transporter energy to work. D-glucose and D-galactose diffuse into the blood, facilitated by the SLC2A2 transporter on the basolateral membrane on the intestinal epithelial cells. The sugars are then transported to liver.

## Reactions
1. 3 Sodium [Intestine, Epithelial Cell] + Adenosine triphosphate [Intestine, Epithelial Cell] + 2 Potassium [Blood Vessel] + Water [Intestine, Epithelial Cell] => 3 Sodium [Blood Vessel] + Adenosine diphosphate [Intestine, Epithelial Cell] + Phosphate [Intestine, Epithelial Cell] + 2 Potassium [Intestine, Epithelial Cell]; catalysed by Sodium/potassium ATPase (ATP1A3, ATP1A2, FXYD2, ATP1B3, ATP1A4, ATP1B2, ATP1B1, ATP1A1) in Cell Membrane; EC 3.6.3.9
2. Water + α-Lactose => D-Glucose + D-Galactose; catalysed by Lactase-phlorizin hydrolase (LCT)
3. Transport: D-Glucose => D-Glucose
4. Transport: D-Glucose + Sodium => D-Glucose + Sodium; transporter: Sodium/glucose cotransporter 1 (SLC5A1)
5. Transport: D-Glucose => D-Glucose; transporter: Solute carrier family 2, facilitated glucose transporter member 2 (SLC2A2)
6. Transport: D-Galactose + Sodium => D-Galactose + Sodium; transporter: Sodium/glucose cotransporter 1 (SLC5A1)
7. Transport: D-Galactose => D-Galactose; transporter: Solute carrier family 2, facilitated glucose transporter member 2 (SLC2A2)

## Linked pathways
Lactose Synthesis (SMP0000444) via α-Lactose

## Proteins
Sodium/potassium-transporting ATPase subunit alpha-3 (ATP1A3, P13637); Sodium/potassium-transporting ATPase subunit beta-1 (ATP1B1, P05026); Sodium/potassium-transporting ATPase subunit beta-2 (ATP1B2, P14415); Sodium/glucose cotransporter 1 (SLC5A1, P13866); Sodium/potassium-transporting ATPase subunit alpha-4 (ATP1A4, Q13733); Sodium/potassium-transporting ATPase subunit alpha-1 (ATP1A1, P05023); ATPase, (Na+)/K+ transporting, beta 4 polypeptide (B7ZKV8); Solute carrier family 2, facilitated glucose transporter member 2 (SLC2A2, P11168); Sodium/potassium-transporting ATPase subunit gamma (FXYD2, P54710); Sodium/potassium-transporting ATPase subunit beta-3 (ATP1B3, P54709); Lactase-phlorizin hydrolase (LCT, P09848); Sodium/potassium-transporting ATPase subunit alpha-2 (ATP1A2, P50993)

## Metabolites
Adenosine diphosphate; Adenosine triphosphate; D-Galactose; D-Glucose; Phosphate; Potassium; Sodium; Water; α-Lactose

## References
PMID 1916106, PMID 2460343, PMID 1902057, PMID 15815621, PMID 2490366, PMID 8195156, PMID 15461802, PMID 2430951, PMID 7536695, PMID 14702039, PMID 12953268